Targets of ADA2
Saccharomyces cerevisiae S288C, Saccharomyces Genome Database

Regulator gene: YDR448W, chromatin-binding transcription regulator ADA2

Targets (52):
- UBC4 (YBR082C), E2 ubiquitin-conjugating protein UBC4: chromatin immunoprecipitation-chip, cellular response to heat
- FES1 (YBR101C), Hsp70 nucleotide exchange factor FES1: chromatin immunoprecipitation-chip, cellular response to heat
- SWD3 (YBR175W), Swd3p: chromatin immunoprecipitation-chip, cellular response to heat
- CIT2 (YCR005C), citrate (Si)-synthase CIT2: chromatin immunoprecipitation-chip, cellular response to heat
- PGK1 (YCR012W), phosphoglycerate kinase: chromatin immunoprecipitation-chip, cellular response to heat
- HSP30 (YCR021C), Hsp30p: microarray RNA expression level
- BAP3 (YDR046C), amino acid transporter BAP3: chromatin immunoprecipitation-chip, cellular response to heat
- CTH1 (YDR151C), putative mRNA-binding protein CTH1: chromatin immunoprecipitation-chip, cellular response to heat
- CPR1 (YDR155C), peptidylprolyl isomerase CPR1: chromatin immunoprecipitation-chip, cellular response to heat
- HSP42 (YDR171W), heat shock protein HSP42: chromatin immunoprecipitation-chip, cellular response to heat
- HMO1 (YDR174W), Hmo1p: chromatin immunoprecipitation-chip, cellular response to heat
- SNA2 (YDR525W-A), Sna2p: chromatin immunoprecipitation-chip, cellular response to heat
- PMP2 (YEL017C-A), proteolipid ATPase: chromatin immunoprecipitation-chip, cellular response to heat
- RTT105 (YER104W), Rtt105p: chromatin immunoprecipitation-chip, cellular response to heat
- GAT1 (YFL021W), Gat1p: chromatin immunoprecipitation-chip, cellular response to heat
- PYC1 (YGL062W), pyruvate carboxylase 1: chromatin immunoprecipitation-chip, cellular response to heat
- ZRT1 (YGL255W), high-affinity Zn(2+) transporter ZRT1: microarray RNA expression level
- PHB1 (YGR132C), prohibitin subunit PHB1: chromatin immunoprecipitation-chip, cellular response to heat
- BTN2 (YGR142W), Btn2p: chromatin immunoprecipitation-chip, cellular response to heat
- YGR146C-A, uncharacterized protein: chromatin immunoprecipitation-chip, cellular response to heat
- RTS3 (YGR161C), Rts3p: chromatin immunoprecipitation-chip, cellular response to heat
- YGR161W-C, uncharacterized protein: chromatin immunoprecipitation-chip, cellular response to heat
- ERG1 (YGR175C), squalene monooxygenase: chromatin immunoprecipitation-chip, cellular response to heat
- YPP1 (YGR198W), Ypp1p: chromatin immunoprecipitation-chip, cellular response to heat
- ASG1 (YIL130W), Asg1p: microarray RNA expression level
- TAD2 (YJL035C), tRNA(adenine34) deaminase: chromatin immunoprecipitation-chip, cellular response to heat
- TDH2 (YJR009C), glyceraldehyde-3-phosphate dehydrogenase (phosphorylating) TDH2: chromatin immunoprecipitation-chip, cellular response to heat
- IXR1 (YKL032C), DNA-binding transcription repressor IXR1: chromatin immunoprecipitation-chip, cellular response to heat
- AIM26 (YKL037W), Aim26p: chromatin immunoprecipitation-chip, cellular response to heat
- FBA1 (YKL060C), fructose-bisphosphate aldolase FBA1: chromatin immunoprecipitation-chip, cellular response to heat
- CWP1 (YKL096W), Cwp1p: chromatin immunoprecipitation-chip, cellular response to heat; microarray RNA expression level
- STE6 (YKL209C), ATP-binding cassette a-factor transporter STE6: chromatin immunoprecipitation-chip, cellular response to heat
- SSA2 (YLL024C), Hsp70 family chaperone SSA2: chromatin immunoprecipitation-chip, cellular response to heat
- SUL2 (YLR092W), sulfate permease: chromatin immunoprecipitation-chip, cellular response to heat
- YLR108C, uncharacterized protein: chromatin immunoprecipitation-chip, cellular response to heat
- UPS2 (YLR168C), Ups2p: chromatin immunoprecipitation-chip, cellular response to heat
- HMX1 (YLR205C), Hmx1p: chromatin immunoprecipitation-chip, cellular response to heat
- YLR412C-A, uncharacterized protein: chromatin immunoprecipitation-chip, cellular response to heat
- EIS1 (YMR031C), Eis1p: chromatin immunoprecipitation-chip, cellular response to heat
- NCW1 (YMR122W-A), Ncw1p: chromatin immunoprecipitation-chip, cellular response to heat
- GID8 (YMR135C), glucose-induced degradation complex subunit GID8: chromatin immunoprecipitation-chip, cellular response to heat
- YMR262W, putative endodeoxyribonuclease: chromatin immunoprecipitation-chip, cellular response to heat
- DSK2 (YMR276W), ubiquitin domain-containing protein DSK2: chromatin immunoprecipitation-chip, cellular response to heat
- HHT2 (YNL031C), histone H3: chromatin immunoprecipitation-chip, cellular response to heat
- PGA2 (YNL149C), Pga2p: chromatin immunoprecipitation-chip, cellular response to heat
- YGP1 (YNL160W), Ygp1p: microarray RNA expression level
- YRM1 (YOR172W), Yrm1p: chromatin immunoprecipitation-chip, cellular response to heat
- FIT2 (YOR382W), Fit2p: microarray RNA expression level
- ALD6 (YPL061W), aldehyde dehydrogenase (NADP(+)) ALD6: chromatin immunoprecipitation-chip, cellular response to heat
- HSP82 (YPL240C), Hsp90 family chaperone HSP82: microarray RNA expression level
- ATG41 (YPL250C), Atg41p: chromatin immunoprecipitation-chip, cellular response to heat
- YOP1 (YPR028W), Yop1p: chromatin immunoprecipitation-chip, cellular response to heat
